beta-glucan degradation locus of uncultured bacterium (PUL0749)
============================================================

Experimentally studied polysaccharide utilization locus (dbCAN-PUL).
Substrate: beta-glucan
Direction: degradation
Organism: uncultured bacterium
Genome: OZ022674.1, 14403-20763
Loci: 
Evidence: affinity gel electrophoresis
PMID: 39012103
CAZyme families: GH16_3,GH3
Paper: Biochemical characterization of a SusD-like protein involved in beta-1,3-glucan utilization by an uncultured cow rumen Bacteroides. 39012103, mSphere. 2024 Aug 28;9(8):e0027824. doi: 10.1128/msphere.00278-24. Epub 2024 Jul 16.

In ruminants, the rumen is a specialized stomach that is adapted to the breakdown of plant-derived complex polysaccharides through the coordinated activities of a diverse microbial community. Bacteroidota is a major phylum in this bovine rumen microbiota. They contain several clusters of genes called polysaccharide utilization loci (PULs) that encode proteins working in concert to capture, degrade, and transport polysaccharides. Despite the critical role of SusD-like proteins for efficient substrate transport, they remain largely unexplored. Here, we present the biochemical characterization of a SusD-like protein encoded by a beta-glucan utilization locus from an Escherichia coli metagenomic clone previously isolated by functional screening of the bovine rumen microbiome. In this study, we show that clone 41O1 can grow on laminaritriose, cellotriose, and a mixture of cellobiosyl-cellobiose and glucosyl-cellotriose as sole carbon sources. Based on this, we used various in vitro analyses to investigate the binding ability of 41O1_SusD-like towards these oligosaccharides and the corresponding polysaccharides. We observed a clear binding affinity for beta-1,6 branched beta-1,3-glucans (laminarins, yeast beta-glucan) and laminaritriose. Comparison of the AlphaFold2 model of 41O1_SusD-like with its closest structural homologs highlights a similar pattern of substrate recognition. In particular, three tryptophan residues are shown to be crucial for laminarin recognition. In the context of the cow rumen, we discuss the possible substrates targeted by the 41O1_PUL, such as the (1,3;1,4)-beta-d-glucans present in cereal grains or the beta-1,3- and (1,3;1,6)-beta-d-glucans that are components of the cell wall of ruminal yeasts.IMPORTANCEThe rumen microbiota can majorly impact overall animal health, feed efficiency, and release of harmful substances into the environment. This microbiota is involved in the fermentation of organic matter to provide the host with valuable and assimilable nutrients. Bacteroidota efficiently captures, breaks down, and imports complex polysaccharides through the concerted action of proteins encoded by polysaccharide utilization loci (PULs). Within this system, SusD-like protein has proven necessary for the active internalization of the substrate. Nevertheless, the vast majority of SusD-like proteins characterized to date originate from cultured bacteria. With regard to the diversity and importance of uncultured bacteria in the rumen, further studies are required to better understand the role of polysaccharide utilization loci in ruminal polysaccharide degradation. Our detailed characterization of the 41O1_SusD-like therefore contributes to a better understanding of the carbohydrate metabolism of an uncultured Bacteroides from the cow rumen.

Genes in order:

GH3, 1-2250 (-): CAZyme, GH3
GH16_3, 2263-3360 (-): CAZyme, GH16_3
CAK9712117.1, 3434-4798 (-): FIG00412289: hypothetical protein
CAK9712120.1, 4819-6243 (-): RagB/SusD domain protein
CAK9712123.1, 6242-6361 (+): hypothetical protein